A tailoring enzyme of natural product biosynthesis.

Organism: Mus musculus (Mouse)
Cofactors: Fe, Ni
Metal dependent dioxygenase. Product depends on metal bound.

Reaction 1: oxidation. Penultimate step in methionine salvage pathway.
  CSCCC(=O)/C(O)=C/O => CSCCC(=O)C(=O)O (Catalyzes the cleavage of 1,2-dihydroxy-3-keto-5-(thiomethyl)pent-1-ene (acireductone) by O2 to formate and the ketoacid precursor of methionine.) [intermediate]
  reaction SMARTS: [#8]-[#6]=[#6:3](-[#6:5](=[#8:10])-[#6:6]-[#6:7]-[#16:8]-[#6:9])-[#8:4]>>[#6:5](-[#6:3](=[#8:11])-[#8:4])(-[#6:6]-[#6:7]-[#16:8]-[#6:9])=[#8:10]
  Rhea 24504, EC 1.13.11.54
  evidence: Heterologous expression, In vitro assay; doi:10.1021/acs.biochem.5b01319
Reaction 2: decarboxylation, oxidation. Nickle dependent reaction
  CSCCC(=O)/C(O)=C/O => CSCCC(=O)O (Nickle dependent ) [intermediate]
  reaction SMARTS: [#8]-[#6]=[#6:3](-[#6:5](=[#8:10])-[#6:6]-[#6:7]-[#16:8]-[#6:9])-[#8:4]>>[#6:5](-[#8])(-[#6:6]-[#6:7]-[#16:8]-[#6:9])=[#8:10]
  evidence: Heterologous expression, In vitro assay; doi:10.1021/acs.biochem.5b01319

References: doi:10.1021/acs.biochem.5b01319

The enzyme is MmARD, Dioxygenase (MITE MITE0000333; uniprot Q99JT9, genpept AAH05695.1).